MNXR117448: reaction in the MetaNetX namespace

Reaction: H(+) + benzaldehyde + 2 O2 + 2 NADPH = 2 NADP(+) + 1-hydroxy-6-oxocyclohex-2-ene-1-carboxylate + H2O
Mass and charge balanced.
Compounds:
- H(+) (MNXM1; mnx:PROTON), H, charge 1, SMILES [H+]
- benzaldehyde (MNXM371; chebi:17169), C7H6O, charge 0, SMILES O=CC1=CC=CC=C1
- O2 (MNXM735438; chebi:15379), O2, charge 0, SMILES O=O
- NADPH (MNXM738702; chebi:57783), C21H26N7O17P3, charge -4, SMILES NC(=O)C1=CN([C@@H]2O[C@H](COP(=O)([O-])OP(=O)([O-])OC[C@H]3O[C@@H](N4C=NC5=C4N=CN=C5N)[C@H](OP(=O)([O-])[O-])[C@@H]3O)[C@@H](O)[C@H]2O)C=CC1
- NADP(+) (MNXM5; chebi:58349), C21H25N7O17P3, charge -3, SMILES NC(=O)C1=CC=C[N+]([C@@H]2O[C@H](COP(=O)([O-])OP(=O)([O-])OC[C@H]3O[C@@H](N4C=NC5=C4N=CN=C5N)[C@H](OP(=O)([O-])[O-])[C@@H]3O)[C@@H](O)[C@H]2O)=C1
- 1-hydroxy-6-oxocyclohex-2-ene-1-carboxylate (MNXM6951; metacycM:CPD-13172), C7H7O4, charge -1, SMILES O=C([O-])C1(O)C=CCCC1=O
- H2O (WATER; mnx:WATER), H2O, charge 0, SMILES [H]O[H]

The same reaction in each source database:
- ModelSEED rxn43228: 2 NADPH + 2 O2 + H+ + Benzaldehyde = H2O + 2 NADP + 6-hydroxy-2-cyclohexen-one-carboxylate
